Metabolic reconstruction of the butyric acid fermentation pathway in F
Genome Sequence and Analysis of the Oral Bacterium Fusobacterium nucleatum Strain ATCC 25586. Vinayak Kapatral, et al. J Bacteriol. 2002 Apr;184(7):2005-2018. PMC134920, F2

Metabolic reconstruction of the butyric acid fermentation pathway in F. nucleatum. All the ORFs that code for enzymes involved in the pathway have been identified.
